Ortholog: potassium large conductance calcium-activated channel subfamily M beta member 2
KEGG ortholog K04938
Symbol: KCNMB2

## Pathways
cGMP-PKG signaling pathway (map04022)
Vascular smooth muscle contraction (map04270)
Insulin secretion (map04911)

## Functional classification
KEGG Orthology (KO) > Brite Hierarchies > Protein families: signaling and cellular processes > Ion channels
Ion channels > Voltage-gated cation channels > Potassium channel, calcium- and sodium-activated (KCa/KNa)

## Genes in model organisms
Homo sapiens (human): KCNMB2
Mus musculus (house mouse): Kcnmb2
Rattus norvegicus (rat): Kcnmb2
Danio rerio (zebrafish): kcnmb2a, s100p

## Cross-references
GO: 0015269
TC: 8.A.14.1.3

## References
Wallner M et al. Molecular basis of fast inactivation in voltage and Ca2+-activated K+ channels: a transmembrane beta-subunit homolog. Proc Natl Acad Sci U S A 96:4137-42 (1999) doi:10.1073/pnas.96.7.4137
